IGSF21
Organism: Homo sapiens
Identifier: Q96ID5
Protein name: Immunoglobulin superfamily member 21

Regulation collected from pathway and interaction resources:
1. BCR (Breakpoint cluster region protein) acts on IGSF21 [HPRD, PhosphoPoint, SPIKE; PMID 16169070, 17145710]
2. ADAM21 (Disintegrin and metalloproteinase domain-containing protein 21) acts on IGSF21 [Cellinker; PMID 32589946]
3. CD22 (B-cell receptor CD22) acts on IGSF21 [Cellinker; PMID 32589946]
4. CD79B (B-cell antigen receptor complex-associated protein beta chain) acts on IGSF21 [Cellinker; PMID 32589946]
5. CSF3R (Granulocyte colony-stimulating factor receptor) acts on IGSF21 [Cellinker; PMID 32589946]
6. HAVCR1 (Hepatitis A virus cellular receptor 1) acts on IGSF21 [Cellinker; PMID 32589946]
7. KIR2DS5 (Killer cell immunoglobulin-like receptor 2DS5) acts on IGSF21 [Cellinker; PMID 32589946]
8. NRXN2 (Neurexin-2) acts on IGSF21 [Cellinker; PMID 32589946]
9. NRXN2 (Neurexin-2-beta) acts on IGSF21 [Cellinker; PMID 32589946]
10. ESR2 (Estrogen receptor beta) regulates transcription of IGSF21 [PAZAR; PMID 21235772]
11. SMARCA4 (SWI/SNF-related matrix-associated actin-dependent regulator of chromatin subfamily A member 4) regulates transcription of IGSF21 [PAZAR; PMID 19505939]
12. TRIM28 (Transcription intermediary factor 1-beta) regulates transcription of IGSF21 [PAZAR; PMID 17542650]
13. Binding partners, no direction known: ALDH2 [HPRD, SPIKE; PMID 16169070, 17145710]; ANXA3 [HPRD, SPIKE; PMID 16169070, 17145710]; ATF3 [HPRD, SPIKE; PMID 16169070, 17145710]; BTBD2 [HPRD, SPIKE; PMID 16169070, 17145710]; CRCT1 [HPRD, SPIKE; PMID 16169070]; DGKD [HPRD, SPIKE; PMID 16169070, 17145710]; EPB41L3 [HPRD, SPIKE; PMID 16169070, 17145710]; ERH [HPRD, SPIKE; PMID 16169070, 17145710]; ETHE1 [HPRD, SPIKE; PMID 16169070, 17145710]; GIPC2 [HPRD, SPIKE; PMID 16169070]; GSTM4 [HPRD, SPIKE; PMID 16169070, 17145710]; HSPB1 [HPRD, SPIKE; PMID 16169070, 17145710]; MAD2L1BP [HPRD, SPIKE; PMID 16169070, 17145710]; NACA [HPRD, SPIKE; PMID 16169070, 17145710]; NACA [HPRD, SPIKE; PMID 16169070, 17145710]; NREP [HPRD, SPIKE; PMID 16169070, 17145710]; PAEP [HPRD, SPIKE; PMID 16169070, 17145710]; PAFAH1B3 [HPRD, SPIKE; PMID 16169070, 17145710]; PCDHA4 [HPRD, SPIKE; PMID 16169070, 17145710]; PRMT1 [HPRD, SPIKE; PMID 16169070, 17145710]; PSMD11 [HPRD, SPIKE; PMID 16169070, 17145710]; RPP14 [HPRD, SPIKE; PMID 16169070, 17145710]; S100A8 [HPRD, SPIKE; PMID 16169070, 17145710]; SEPHS1 [HPRD, SPIKE; PMID 16169070, 17145710]; SERPINB9 [HPRD, SPIKE; PMID 16169070, 17145710]; SULT1E1 [HPRD, SPIKE; PMID 16169070, 17145710]; TMSB4X [HPRD, SPIKE; PMID 16169070, 17145710]; UBE2V2 [HPRD, SPIKE; PMID 16169070, 17145710]

Intercellular roles and location: adhesion, cell adhesion, extracellular, plasma membrane